Pathway figure: Schematic summarizing how diverse oligomer toxicity mechanisms connect through shared nodes and feed‐forward loops
Paper: Toxic mechanisms of amyloid oligomers and therapeutic strategies. Magdalena I. Ivanova, et al. Protein Sci. 2026 Apr;35(4). PMC13140465, F4

Caption: Schematic summarizing how diverse oligomer toxicity mechanisms connect through shared nodes and feed‐forward loops. Biophysical effects are shown in blue. Cellular processes associated with protein misfolding and oligomer formation are highlighted in red. Oligomers also impair microtubule/transport processes, contributing to synaptic vesicle depletion, altered synaptic receptor function, and breakdown of the synaptic network. Release/uptake pathways, such as vesicle‐mediated routes, that enable seeding and cell‐to‐cell transmission are also shown. The direction of the arrows denotes cause → effect; upper arrows ↑ indicate increased activity, dashed arrows indicate downstream connections; symbols indicate impaired/blocked processes. Thicker arrows highlight processes as higher‐weight/central links based on the body of supporting evidence and their role as convergence points in the toxicity cascade. ALP, autophagy‐lysosomal pathway; ELT, endosomal–lysosomal trafficking
